Pathway: L-tryptophan biosynthesis
Organism: Streptococcus sanguinis (strain SK36)

Class: Amino-acid biosynthesis

Sub-pathway: L-tryptophan from chorismate
Step 2 of 5: Anthranilate phosphoribosyltransferase, gene trpD (SSA_0634), UniProt A3CLL8, EC 2.4.2.18
  N-(5-phospho-beta-D-ribosyl)anthranilate + diphosphate = 5-phospho-alpha-D-ribose 1-diphosphate + anthranilate [RHEA:11768]
  Cofactors: Mg(2+)
  Function: Catalyzes the transfer of the phosphoribosyl group of 5-phosphorylribose-1-pyrophosphate (PRPP) to anthranilate to yield N-(5'-phosphoribosyl)-anthranilate (PRA).
  Evidence for the pathway: by sequence model
Step 4 of 5: Indole-3-glycerol phosphate synthase, gene trpC (SSA_0635), UniProt A3CLL9, EC 4.1.1.48
  1-(2-carboxyphenylamino)-1-deoxy-D-ribulose 5-phosphate + H(+) = (1S,2R)-1-C-(indol-3-yl)glycerol 3-phosphate + CO2 + H2O [RHEA:23476]
  Evidence for the pathway: by sequence model
Step 5 of 5: Tryptophan synthase alpha chain, gene trpA (SSA_0638), UniProt A3CLM2, EC 4.2.1.20
  (1S,2R)-1-C-(indol-3-yl)glycerol 3-phosphate + L-serine = D-glyceraldehyde 3-phosphate + L-tryptophan + H2O [RHEA:10532]
  Evidence for the pathway: by sequence model
